# HSPA5 (heat shock protein family A (Hsp70) member 5)

Organism: Homo sapiens
Source: CollecTRI2
Regulator class: candidate transcription cofactor
Content: signed links from curated resources and from text mining of abstracts (ExTRI2); counts in brackets are statements of an increase or a decrease

Activated targets (117):
- A4GNT (alpha-1,4-N-acetylglucosaminyltransferase): ExTRI2; PMID 19418270
- ABCB1 (ATP binding cassette subfamily B member 1): ExTRI2 (2 up, 0 down); PMID 27486760, 26935266
- ACE2 (angiotensin converting enzyme 2): ExTRI2; PMID 33965375
- ACLY (ATP citrate lyase): ExTRI2 (2 up, 0 down); PMID 29296215, 25720493
- ACO1 (aconitase 1): ExTRI2; PMID 11301321
- ACSS1 (acyl-CoA synthetase short chain family member 1): ExTRI2; PMID 29296215
- ACTA1 (actin alpha 1, skeletal muscle): ExTRI2 (3 up, 0 down); PMID 31416082, 24113381
- AKT1 (AKT serine/threonine kinase 1): ExTRI2 (12 up, 3 down); PMID 24029486, 27262235, 32266094, 20599289, 25218495, 16543232, 27486760, 26225471 and 7 more
- ALPP (alkaline phosphatase, placental): ExTRI2; PMID 32934082
- ANGPT2 (angiopoietin 2): ExTRI2; PMID 26717040
- ANGPTL4 (angiopoietin like 4): ExTRI2; PMID 33529434
- AREG (amphiregulin): ExTRI2; PMID 33529434
- ARHGAP35 (Rho GTPase activating protein 35): ExTRI2 (3 up, 0 down); PMID 20082722
- ATF4 (activating transcription factor 4): ExTRI2 (3 up, 1 down); PMID 31321634, 28947141, 29764928, 28720068
- ATF6 (activating transcription factor 6): ExTRI2 (3 up, 2 down); PMID 27185209, 21266234, 32673694, 32800272, 28782832, 27506747, 28389754, 24853418
- ATG5 (autophagy related 5): ExTRI2; PMID 33416155
- BAG3 (BAG cochaperone 3): ExTRI2; PMID 31823704
- BCL2 (BCL2 apoptosis regulator): ExTRI2 (4 up, 1 down); PMID 29650944, 26887774, 24527073, 29915879, 25277658, 26935266, 21901118
- BCL2L1 (BCL2 like 1): ExTRI2; PMID 27903966
- BECN1 (beclin 1): ExTRI2; PMID 26887774, 33416155
- CASP8 (caspase 8): ExTRI2; PMID 21347788
- CASP9 (caspase 9): ExTRI2; PMID 25338653
- CCL2 (C-C motif chemokine ligand 2): ExTRI2 (2 up, 0 down); PMID 33112798, 26902174
- CD24 (CD24 molecule): ExTRI2 (2 up, 0 down); PMID 29805687
- CD274 (CD274 molecule): ExTRI2 (4 up, 0 down); PMID 32905506, 33163286
- CD47 (CD47 molecule): ExTRI2; PMID 28815041
- CDH1 (cadherin 1): ExTRI2 (3 up, 3 down); PMID 24383061, 30563499, 19421146, 25431258, 24977433, 25823022
- CDH2 (cadherin 2): ExTRI2 (4 up, 0 down); PMID 24383061, 30563499
- CDK1 (cyclin dependent kinase 1): ExTRI2 (2 up, 1 down); PMID 37917004, 24756776
- CHRNA4 (cholinergic receptor nicotinic alpha 4 subunit): ExTRI2; PMID 17728248
- CHUK (component of inhibitor of nuclear factor kappa B kinase complex): ExTRI2; PMID 16543232
- CLU (clusterin): ExTRI2 (3 up, 0 down); PMID 22689054
- CRIPTO3 (cripto, EGF-CFC family member 3): ExTRI2; PMID 19421146
- CTNNB1 (catenin beta 1): ExTRI2; PMID 24977433
- CXCL10 (C-X-C motif chemokine ligand 10): ExTRI2; PMID 26336986
- CXCL8 (C-X-C motif chemokine ligand 8): ExTRI2; PMID 29445274, 26902174
- DDIT4 (DNA damage inducible transcript 4): ExTRI2; PMID 31321634
- DNAH8 (dynein axonemal heavy chain 8): ExTRI2 (2 up, 0 down); PMID 8463260, 7902213, 16982771
- DNAJC10 (DnaJ heat shock protein family (Hsp40) member C10): ExTRI2; PMID 22898250
- EDEM1 (ER degradation enhancing alpha-mannosidase like protein 1): ExTRI2; PMID 29979959
- EGFR (epidermal growth factor receptor): ExTRI2; PMID 37487081, 37156995, 30156266
- EIF2AK3 (eukaryotic translation initiation factor 2 alpha kinase 3): ExTRI2 (6 up, 3 down); PMID 27185209, 21266234, 31531187, 16204082, 20072656, 28389754, 32800272, 27506747 and 5 more
- ERN1 (endoplasmic reticulum to nucleus signaling 1): ExTRI2 (9 up, 3 down); PMID 23575540, 15520230, 27185209, 21266234, 19538957, 32800272, 28389754, 26784903 and 6 more
- F8 (coagulation factor VIII): ExTRI2 (2 up, 2 down); PMID 21606503, 22375418
- FAS (Fas cell surface death receptor): ExTRI2; PMID 20442308
- FASN (fatty acid synthase): ExTRI2; PMID 25720493
- FN1 (fibronectin 1): ExTRI2; PMID 25934251
- GPX4 (glutathione peroxidase 4): ExTRI2 (4 up, 1 down); PMID 35723198, 31519193
- GSK3B (glycogen synthase kinase 3 beta): ExTRI2; PMID 22529978
- HIF1A (hypoxia inducible factor 1 subunit alpha): ExTRI2 (5 up, 0 down); PMID 23759331, 25748049, 37819952
- HOXB9 (homeobox B9): ExTRI2; PMID 31310747
- ICAM1 (intercellular adhesion molecule 1): ExTRI2 (2 up, 0 down); PMID 30568038, 33112798
- IDO1 (indoleamine 2,3-dioxygenase 1): ExTRI2; PMID 19740378
- IFNB1 (interferon beta 1): ExTRI2; PMID 19671925
- IGF1 (insulin like growth factor 1): ExTRI2; PMID 34713304
- IGF1R (insulin like growth factor 1 receptor): ExTRI2 (2 up, 0 down); PMID 28389416, 34713304
- IL10 (interleukin 10): ExTRI2; PMID 3273066
- IL1B (interleukin 1 beta): ExTRI2; PMID 26902174
- IL6 (interleukin 6): ExTRI2 (3 up, 0 down); PMID 29445274, 33112798, 11178952, 26902174
- ITGB1 (integrin subunit beta 1): ExTRI2; PMID 25934251
- IVNS1ABP (influenza virus NS1A binding protein): ExTRI2; PMID 30102148
- KDR (kinase insert domain receptor): ExTRI2 (5 up, 0 down); PMID 25794856, 23759331, 32166747, 31739837
- KIF20A (kinesin family member 20A): ExTRI2; PMID 36213538
- KLK3 (kallikrein related peptidase 3): ExTRI2; PMID 21056970
- KRAS (KRas proto-oncogene, GTPase): ExTRI2 (3 up, 0 down); PMID 36162331
- LDHA (lactate dehydrogenase A): ExTRI2 (2 up, 0 down); PMID 37819952
- LILRB1 (leukocyte immunoglobulin like receptor B1): ExTRI2; PMID 19740378
- LINC00294 (long independently transcribed non-coding RNA 294): ExTRI2 (3 up, 0 down); PMID 32989396
- LOX (lysyl oxidase): ExTRI2 (2 up, 0 down); PMID 37757654
- MAN1B1 (mannosidase alpha class 1B member 1): ExTRI2 (5 up, 0 down); PMID 36635499
- MAP1LC3A (microtubule associated protein 1 light chain 3 alpha): ExTRI2 (2 up, 0 down); PMID 33143349, 28038917
- MAP1LC3B (microtubule associated protein 1 light chain 3 beta): ExTRI2; PMID 22564965, 25128814
- MAPK1 (mitogen-activated protein kinase 1): ExTRI2; PMID 30801683
- MAPK8 (mitogen-activated protein kinase 8): ExTRI2; PMID 25218495
- MBP (myelin basic protein): ExTRI2; PMID 9482255
- MIAT (myocardial infarction associated transcript): ExTRI2; PMID 32266094
- MMP13 (matrix metallopeptidase 13): ExTRI2; PMID 33014334
- MMP14 (matrix metallopeptidase 14): ExTRI2; PMID 25218495
- MMP2 (matrix metallopeptidase 2): ExTRI2 (7 up, 0 down); PMID 25976624, 25218495, 24314144, 22546345, 24383061
- MMP9 (matrix metallopeptidase 9): ExTRI2 (6 up, 0 down); PMID 25794856, 25976624, 25218495, 24314144
- MTOR (mechanistic target of rapamycin kinase): ExTRI2 (2 up, 1 down); PMID 24029486, 27256049, 30341283
- NUP62 (nucleoporin 62): ExTRI2 (2 up, 1 down); PMID 22564965, 33143349, 28038917
- P4HB (prolyl 4-hydroxylase subunit beta): ExTRI2; PMID 35301432
- PADI1 (peptidyl arginine deiminase 1): ExTRI2; PMID 26784903
- PAK2 (p21 (RAC1) activated kinase 2): ExTRI2; PMID 15908432
- PDHA1 (pyruvate dehydrogenase E1 subunit alpha 1): ExTRI2; PMID 25748049
- PDHB (pyruvate dehydrogenase E1 subunit beta): ExTRI2; PMID 25748049
- PDIA4 (protein disulfide isomerase family A member 4): ExTRI2; PMID 1939104
- PIK3C3 (phosphatidylinositol 3-kinase catalytic subunit type 3): ExTRI2 (3 up, 0 down); PMID 28038917
- PLAU (plasminogen activator, urokinase): ExTRI2; PMID 28854261
- PNPLA2 (patatin like domain 2, triacylglycerol lipase): ExTRI2; PMID 37207940
- POU5F1 (POU class 5 homeobox 1): ExTRI2; PMID 32266094
- PPP3CA (protein phosphatase 3 catalytic subunit alpha): ExTRI2; PMID 25005359
- PRAP1 (proline rich acidic protein 1): ExTRI2 (2 up, 0 down); PMID 24314144
- PSAT1 (phosphoserine aminotransferase 1): ExTRI2; PMID 33291071
- PTK2 (protein tyrosine kinase 2): ExTRI2 (8 up, 0 down); PMID 20082722, 25218495, 25934251, 23485528, 35104170, 36140347, 31739837
- PTK2B (protein tyrosine kinase 2 beta): ExTRI2; PMID 25338653
- PTPA (protein phosphatase 2 phosphatase activator): ExTRI2; PMID 22529978
- SELPLG (selectin P ligand): ExTRI2; PMID 27813270
- SERPINC1 (serpin family C member 1): ExTRI2; PMID 38052210
- SLC2A1 (solute carrier family 2 member 1): ExTRI2; PMID 25748049
- SLC6A4 (solute carrier family 6 member 4): ExTRI2; PMID 10364189
- SRC (SRC proto-oncogene, non-receptor tyrosine kinase): ExTRI2; PMID 26378040
- STAR (steroidogenic acute regulatory protein): ExTRI2; PMID 28275724
- STAT3 (signal transducer and activator of transcription 3): ExTRI2 (5 up, 0 down); PMID 31306849, 37040360, 25973748, 28423613, 24131405
- TFCP2 (transcription factor CP2): ExTRI2 (3 up, 0 down); PMID 26378040
- TGFB1 (transforming growth factor beta 1): ExTRI2 (2 up, 1 down); PMID 32031621, 30563499, 36140347, 25934251
- TIMP1 (TIMP metallopeptidase inhibitor 1): ExTRI2; PMID 25218495
- TIMP2 (TIMP metallopeptidase inhibitor 2): ExTRI2 (2 up, 0 down); PMID 25218495, 22546345
- TNF (tumor necrosis factor): ExTRI2 (4 up, 0 down); PMID 11178952, 15077298, 32673694, 20213805
- TNFRSF10B (TNF receptor superfamily member 10b): ExTRI2; PMID 28228218
- TNFRSF8 (TNF receptor superfamily member 8): ExTRI2; PMID 12709539
- TP53 (tumor protein p53): ExTRI2 (3 up, 3 down); PMID 19417154, 19690173, 24756776, 19913499, 31034488, 20368692
- TRNP1 (TMF1 regulated nuclear protein 1): ExTRI2; PMID 34524839
- UGGT1 (UDP-glucose glycoprotein glucosyltransferase 1): ExTRI2; PMID 19466607
- VCAM1 (vascular cell adhesion molecule 1): ExTRI2; PMID 30568038
- VEGFA (vascular endothelial growth factor A): ExTRI2 (5 up, 1 down); PMID 26717040, 23759331, 34717640, 31739837, 26104651

Repressed targets (50):
- PMAIP1 (phorbol-12-myristate-13-acetate-induced protein 1): ExTRI2; PMID 19713465
- MCL1 (MCL1 apoptosis regulator, BCL2 family member): ExTRI2; PMID 18948188
- SREBF2 (sterol regulatory element binding transcription factor 2): ExTRI2; PMID 22573382
- CCNB1 (cyclin B1): ExTRI2; PMID 25721085
- XBP1 (X-box binding protein 1): ExTRI2; PMID 24029486, 28580641
- BAK1 (BCL2 antagonist/killer 1): ExTRI2; PMID 24394318
- DDIT3 (DNA damage inducible transcript 3): ExTRI2 (12 up, 21 down); PMID 16205645, 29650944, 31986419, 22701764, 25402962, 26225471, 26887774, 16204082 and 21 more
- BCL2L11 (BCL2 like 11): ExTRI2; PMID 26832792
- CCND1 (cyclin D1): ExTRI2 (1 up, 2 down); PMID 32682010, 26530532, 28983626, 31306849
- PKM (pyruvate kinase M1/2): ExTRI2 (0 up, 2 down); PMID 25748049
- VIM (vimentin): ExTRI2 (1 up, 4 down); PMID 21947694, 25431258, 25338653
- RHOA (ras homolog family member A): ExTRI2 (1 up, 4 down); PMID 25218495, 33799579, 26530532, 20082722
- APOB (apolipoprotein B): ExTRI2 (0 up, 2 down); PMID 15618547
- SLC15A2 (solute carrier family 15 member 2): ExTRI2; PMID 17944948
- BOK (BCL2 family apoptosis regulator BOK): ExTRI2; PMID 19713465
- ANXA1 (annexin A1): ExTRI2; PMID 33291071
- PGP (phosphoglycolate phosphatase): ExTRI2; PMID 27486760
- CFLAR (CASP8 and FADD like apoptosis regulator): ExTRI2 (1 up, 1 down); PMID 26887051, 27903966
- BIK (BCL2 interacting killer): ExTRI2 (0 up, 3 down); PMID 28287102, 17440086
- SERPINB5 (serpin family B member 5): ExTRI2 (0 up, 3 down); PMID 23922175
- CASP7 (caspase 7): ExTRI2 (1 up, 5 down); PMID 16204082, 24080088, 12665508, 17941090, 17942911, 18403493
- CD68 (CD68 molecule): ExTRI2 (0 up, 3 down); PMID 25283087
- SUCO (SUN domain containing ossification factor): ExTRI2; PMID 10397760
- FOXM1 (forkhead box M1): ExTRI2 (1 up, 1 down); PMID 36213538, 34150631
- PTEN (phosphatase and tensin homolog): ExTRI2; PMID 20979610
- YAP1 (Yes1 associated transcriptional regulator): ExTRI2; PMID 36215479
- F3 (coagulation factor III, tissue factor): ExTRI2 (1 up, 2 down); PMID 20605795, 20360535, 12621026
- TXN (thioredoxin): ExTRI2; PMID 26887051
- FAM3C (FAM3 metabolism regulating signaling molecule C): ExTRI2; PMID 35982901
- CDKN2B (cyclin dependent kinase inhibitor 2B): ExTRI2; PMID 27256049
- PTGS2 (prostaglandin-endoperoxide synthase 2): ExTRI2 (1 up, 1 down); PMID 23922175, 22982228
- TTR (transthyretin): ExTRI2; PMID 19188365
- CD55 (CD55 molecule (Cromer blood group)): ExTRI2; PMID 37249005
- CRP (C-reactive protein): ExTRI2; PMID 27498355
- EIF2A (eukaryotic translation initiation factor 2A): ExTRI2 (1 up, 2 down); PMID 16204082, 30137227, 27183907
- SLC15A1 (solute carrier family 15 member 1): ExTRI2; PMID 17944948
- S1PR1 (sphingosine-1-phosphate receptor 1): ExTRI2; PMID 34652421
- HSP90B1 (heat shock protein 90 beta family member 1): ExTRI2 (2 up, 2 down); PMID 16204082, 17936241, 25663878, 7748487, 9009140, 35078937
- SEC61A1 (SEC61 translocon subunit alpha 1): ExTRI2 (1 up, 3 down); PMID 26085089, 22796945, 29719251, 15684029, 24088629
- F2 (coagulation factor II, thrombin): ExTRI2; PMID 12621026
- BAX (BCL2 associated X, apoptosis regulator): ExTRI2 (3 up, 5 down); PMID 20979610, 24527073, 27129294, 30952835, 24394318, 29915879, 28720068, 16452230 and 1 more
- AP2B1 (adaptor related protein complex 2 subunit beta 1): ExTRI2; PMID 10783385
- APC (APC regulator of Wnt signaling pathway): ExTRI2; PMID 24977433
- MIR34B (microRNA 34b): ExTRI2; PMID 23305226
- CAPN2 (calpain 2): ExTRI2; PMID 24394318
- CASP4 (caspase 4): ExTRI2 (0 up, 3 down); PMID 24029486, 24394318, 17942905
- CD86 (CD86 molecule): ExTRI2; PMID 15077298
- BIRC3 (baculoviral IAP repeat containing 3): ExTRI2; PMID 27256049
- CASP3 (caspase 3): ExTRI2 (3 up, 4 down); PMID 29650944, 21347788, 20979610, 25338653, 24029486, 24126384, 33409875, 25565817
- APP (amyloid beta precursor protein): ExTRI2 (0 up, 4 down); PMID 9748217, 23839932, 16630560

Targets with no sign in the literature, given a positive sign by the database's default rules (43):
- RHOD (ras homolog family member D): ExTRI2; PMID 26530532
- WFS1 (wolframin ER transmembrane glycoprotein): ExTRI2; PMID 16950141
- EIF2S1 (eukaryotic translation initiation factor 2 subunit alpha): ExTRI2; PMID 35233582
- SMAD4 (SMAD family member 4): ExTRI2; PMID 26530532
- LRP1 (LDL receptor related protein 1): ExTRI2; PMID 37156995
- MANF (mesencephalic astrocyte derived neurotrophic factor): ExTRI2; PMID 25947918
- PCSK7 (proprotein convertase subtilisin/kexin type 7): ExTRI2; PMID 10964928
- MUC5AC (mucin 5AC, oligomeric mucus/gel-forming): ExTRI2; PMID 29445274
- RCAN1 (regulator of calcineurin 1): ExTRI2; PMID 10415113
- AR (androgen receptor): ExTRI2; PMID 21125667
- COL1A1 (collagen type I alpha 1 chain): ExTRI2; PMID 33014334
- SIRT1 (sirtuin 1): ExTRI2; PMID 37917004
- LIMK1 (LIM domain kinase 1): ExTRI2; PMID 15908432
- PLG (plasminogen): ExTRI2; PMID 25059665
- WASF3 (WASP family member 3): ExTRI2; PMID 25823022
- INSR (insulin receptor): ExTRI2; PMID 8561776
- PLN (phospholamban): ExTRI2; PMID 31034488
- C3 (complement C3): ExTRI2; PMID 37249005
- CDK6 (cyclin dependent kinase 6): ExTRI2; PMID 26530532
- NEAT1 (nuclear paraspeckle assembly transcript 1): ExTRI2; PMID 37156995
- SOX2 (SRY-box transcription factor 2): ExTRI2; PMID 36359223
- BACE2 (beta-secretase 2): ExTRI2; PMID 33413577
- CDK4 (cyclin dependent kinase 4): ExTRI2; PMID 26530532
- SLC3A2 (solute carrier family 3 member 2): ExTRI2; PMID 30156266
- ERP44 (endoplasmic reticulum protein 44): ExTRI2; PMID 23685074
- JAK2 (Janus kinase 2): ExTRI2; PMID 26530532
- CALR (calreticulin): ExTRI2; PMID 35724265
- SQSTM1 (sequestosome 1): ExTRI2; PMID 26797053
- COL1A2 (collagen type I alpha 2 chain): ExTRI2; PMID 28177155
- TOR1A (torsin family 1 member A): ExTRI2; PMID 24627482
- IGF2 (insulin like growth factor 2): ExTRI2; PMID 33811917
- TRIM21 (tripartite motif containing 21): ExTRI2; PMID 36371565
- CRELD2 (CRELD disulfide isomerase 2): ExTRI2; PMID 25947918
- BBC3 (BCL2 binding component 3): ExTRI2; PMID 19690173
- PLOD2 (procollagen-lysine,2-oxoglutarate 5-dioxygenase 2): ExTRI2; PMID 28177155
- UTRN (utrophin): ExTRI2; PMID 37917004
- TPO (thyroid peroxidase): ExTRI2; PMID 16752927
- PLAT (plasminogen activator, tissue type): ExTRI2; PMID 8344955
- NQO1 (NAD(P)H quinone dehydrogenase 1): ExTRI2; PMID 24475200
- HLA-DRB1 (major histocompatibility complex, class II, DR beta 1): ExTRI2; PMID 7836473
- TTYH1 (tweety family member 1): ExTRI2; PMID 25316497
- ROCK1 (Rho associated coiled-coil containing protein kinase 1): ExTRI2; PMID 26530532
- TMEM132A (transmembrane protein 132A): ExTRI2; PMID 22821197
